Pathway figure: HMGB1, as a priming signalling, involved in the stress-neuroinflammation-mesolimbic dopaminergic pathway
Paper: HMGB1 involved in stress-induced depression and its neuroinflammatory priming role: a systematic review. Huifeng Zhang, et al. Gen Psychiatr. 2019;32(4):e100084. PMC6738663, F2
Possible Homo sapiens genes, matched automatically to the figure's text: HMGB1, BDNF, IL1B, NLRP3
Possible Mus musculus genes, matched automatically to the figure's text: Hmgb1, Bdnf, Il1b, Nlrp3, da

Caption: HMGB1, as a priming signalling, involved in the stress-neuroinflammation-mesolimbic dopaminergic pathway. BDNF, brain-derived neurotrophic factor; DA, dopamine; DAMPs, danger-associated molecular patterns; DAT, dopamine transporters; D2, dopamine receptor 2; HMGB1, high mobility group box 1; IL-1β, interleukin 1β; IDO, indoleamine 2,3 dioxygenase; KYN, kynurenine; NMDA, N-methyl-d-aspartate; NF-κB, nuclear factor κB; NOS, nitrogen species; PRRs, pattern recognition receptors; QUIN, quinolinic acid; RAGE, receptor for advanced glycation end products; ROS, reactive oxygen species; TLR4, toll-like receptor 4; VMAT-2, vesicular monoamine transporter-2.
